# maltose-6'-phosphate glucosidase
EC 3.2.1.122
Class: Hydrolases > Glycosylases > Glycosidases, i.e. enzymes that hydrolyse O- and S-glycosyl compounds
Systematic name: alpha-maltose-6'-phosphate 6-phosphoglucohydrolase
Also called: phospho-alpha-glucosidase; maltose-6'-phosphate 6-phosphoglucohydrolase

Reaction:
* alpha-maltose 6'-phosphate + H2O = D-glucose + D-glucose 6-phosphate

Reactions in KEGG:
* H2O + alpha,alpha'-Trehalose 6-phosphate <=> D-Glucose + D-Glucose 6-phosphate (R00837)
* H2O + Trehalose 6-phosphate <=> D-Glucose + D-Glucose 6-phosphate (R06113)
* H2O + Maltose 6'-phosphate <=> D-Glucose + D-Glucose 6-phosphate (R06115)
* H2O + Maltose 6'-phosphate <=> D-Glucose + D-Glucose 6-phosphate (R00838)

Substrates:
* alpha-maltose 6'-phosphate; H2O

Products:
* D-glucose; D-glucose 6-phosphate

Pathways:
* Starch and sucrose metabolism (map00500)
* Metabolic pathways (map01100)

Comment:
* Hydrolyses a variety of 6-phospho-alpha-D-glucosides, including alpha-maltose 6'-phosphate, alpha,alpha-trehalose 6-phosphate, sucrose 6-phosphate and p-nitrophenyl-alpha-D-glucopyranoside 6-phosphate (as a chromogenic substrate). The enzyme is activated by FeII, MnII, CoII and NiII. It is rapidly inactivated in air.

Orthologs:
* maltose-6'-phosphate glucosidase (glvA, K01232)

History:
* EC 3.2.1.122 created 1989, modified 1999

References:
* Thompson J et al. Purification from Fusobacterium mortiferum ATCC 25557 of a 6-phosphoryl-O-alpha-D-glucopyranosyl:6-phosphoglucohydrolase that hydrolyzes maltose 6-phosphate and related phospho-alpha-D-glucosides. J Bacteriol 177:2505-12 (1995) PMID:7730284
